MNXR204076: reaction in the MetaNetX namespace

Reaction: 8-hydroxy-Efavirenz (MNXM1560300) [side 1] = 8-hydroxy-Efavirenz (MNXM1560300) [side 2]
Mass and charge balanced. Transport between compartments.
Compounds:
- 8-hydroxy-Efavirenz (MNXM1560300; vmhM:8oh_efv), C14H9ClF3NO3, charge 0, SMILES OC1=CC(Cl)=CC2=C1N=C(O)O[C@]2(C#CC1CC1)C(F)(F)F

The same reaction in each source database:
- VMH 8OH_EFVte: 8-hydroxy-Efavirenz [cytosol] => 8-hydroxy-Efavirenz [extracellular]
- VMH 8OH_EFVtepp: 8-hydroxy-Efavirenz [cytosol] => 8-hydroxy-Efavirenz [periplasm]
- VMH 8OH_EFVtex: 8-hydroxy-Efavirenz [extracellular] => 8-hydroxy-Efavirenz [periplasm]
